# cytochrome c apocytochrome-c-lyase
KEGG reaction R02480

[Equation]
Cytochrome c <=> Apocytochrome c + Heme

[Compounds]
- Heme (C00032, C34H32FeN4O4)
- Cytochrome c (C00524, C42H44FeN8O8S2R4)
- Apocytochrome c (C02248, (C4H6N2O2SR2)2)

[Substrate-product pairs]
- Heme / Cytochrome c (RC00727)
- Cytochrome c / Apocytochrome c (RC02130)

[Pathways]
- Porphyrin metabolism (map00860)
- Metabolic pathways (map01100)

[Enzymes]
- holocytochrome-c synthase (EC 4.4.1.17)

[Orthologs]
- cytochrome c heme-lyase (HCCS, K01764): human HCCS; budding yeast CYC3, CYT2

[Comment]
- multi-step reaction

[Cross-references]
- RHEA: 22651
